Organism: Homo sapiens

Complexes listed under this subunit:
1. [this subunit] x2 [PDB; PDB:2qkb, PDB:3bsu, PDB:2qkk]

Subunit: RNASEH1